GLNT (cpd16224) in ModelSEED biochemistry

Synonyms: D-glucoronate

Formed in:
- H+ [outside] + GLNT [outside] <=> H+ [inside] + GLNT [inside] (rxn11286)